YNL019C (SGD:S000004964)
Organism: Saccharomyces cerevisiae S288C
Type: Gene Ontology causal activity model

Annotated activities:
- YNL019C has no recorded biological process [no data found: GO_REF:0000015]
- YNL019C has no recorded molecular function [no data found: GO_REF:0000015]
Other statements:
- YNL019C (located in fungal-type vacuole) [high throughput direct assay: PMID 26928762]
- YNL019C (located in prospore membrane) [high throughput direct assay: PMID 24390141]